Pathway: L-arginine biosynthesis
Organism: Phocaeicola vulgatus (strain ATCC 8482 / DSM 1447 / JCM 5826 / CCUG 4940 / NBRC 14291 / NCTC 11154) (Bacteroides vulgatus)

Class: Amino-acid biosynthesis

Regulator: Arginine repressor, gene argR (BVU_0594), UniProt A6KXY8
  Location: Cytoplasm
  Function: Regulates arginine biosynthesis genes.

Sub-pathway: L-arginine from L-ornithine and carbamoyl phosphate
Step 3 of 3: Argininosuccinate lyase, gene argH (BVU_0858), UniProt A6KYN9, EC 4.3.2.1
  2-(N(omega)-L-arginino)succinate = fumarate + L-arginine [RHEA:24020]
  Location: Cytoplasm
  Evidence for the pathway: by sequence model

Sub-pathway: N(2)-acetyl-L-ornithine from L-glutamate
Step 2 of 4: Acetylglutamate kinase, gene argB (BVU_1338), UniProt A6L013, EC 2.7.2.8
  N-acetyl-L-glutamate + ATP = N-acetyl-L-glutamyl 5-phosphate + ADP [RHEA:14629]
  Location: Cytoplasm
  Evidence for the pathway: by sequence model
Step 3 of 4: N-acetyl-gamma-glutamyl-phosphate reductase, gene argC (BVU_0591), UniProt A6KXY5, EC 1.2.1.38
  N-acetyl-L-glutamate 5-semialdehyde + phosphate + NADP(+) = N-acetyl-L-glutamyl 5-phosphate + NADPH + H(+) [RHEA:21588]
  Location: Cytoplasm
  Function: Catalyzes the NADPH-dependent reduction of N-acetyl-5-glutamyl phosphate to yield N-acetyl-L-glutamate 5-semialdehyde.
  Evidence for the pathway: by sequence model
